REEP4
Organism: Homo sapiens
Identifier: Q9H6H4
Protein name: Receptor expression-enhancing protein 4

Regulation collected from pathway and interaction resources:
MYC (Myc proto-oncogene protein) activates REEP4 [SPIKE; PMID 17093053]
Binding partners, no direction known: IFITM3 [HINT, HuRI, IntAct; PMID 33961781, 32296183]

Intercellular roles and location: intracellular, transmembrane, transmembrane predicted